# MARK4
Organism: Homo sapiens
Identifier: Q96L34
Protein name: MAP/microtubule affinity-regulating kinase 4

Regulation collected from pathway and interaction resources:
- STK11 (Serine/threonine-protein kinase STK11) activates MARK4 [BEL-Large-Corpus, HPRD, Kinexus, PhosphoNetworks, PhosphoPoint, PhosphoSite, SIGNOR, SPIKE, Wang, dbPTM, iPTMnet, phosphoELM; PMID 14676191, 14976552, 17192257, 17145710]
- PRKCI (Protein kinase C iota type) acts on MARK4 [BioGRID, HINT, HPRD, PhosphoPoint, SPIKE; PMID 26346160, 14676191, 17145710]
- MARK4 (MAP/microtubule affinity-regulating kinase 4) acts on MARK4 [HPRD, HPRD-phos, iPTMnet; PMID 17192257]
- PRKCG (Protein kinase C gamma type) acts on MARK4 [HPRD, PhosphoPoint; PMID 14676191]
- CTNNB1 (Catenin beta-1) induces transcription of MARK4 [TFactS; PMID 11716497]
- Phosphorylation at Ser26 by MARK4 [HPRD, KEA, PhosphoSite, phosphoELM; PMID 17192257]
- Phosphorylation at Thr214 by STK11 [BEL-Large-Corpus, HPRD, KEA, PhosphoNetworks, PhosphoSite, SIGNOR, dbPTM, phosphoELM; PMID 14976552, 17192257]; MARK4 [HPRD, KEA, PhosphoSite, phosphoELM; PMID 17192257]
- Binding partners, no direction known: PRNP [Lit-BM-17, SPIKE; PMID 18482256]; PRNP [Lit-BM-17, SPIKE; PMID 18482256]

Intercellular roles and location: intracellular, receptor, transmembrane